# Gly-Xaa carboxypeptidase
EC 3.4.17.4
Class: Hydrolases > Acting on peptide bonds (peptidases) > Metallocarboxypeptidases
Also called: glycine carboxypeptidase; carboxypeptidase a; carboxypeptidase S; peptidase alpha; yeast carboxypeptidase; Gly-X carboxypeptidase

## Reaction
Release of a C-terminal amino acid from a peptide in which glycine is the penultimate amino acid, e.g. Z-Gly!Leu

## Comment
From yeast. In peptidase family M20 (glutamate carboxypeptidase family).

## Orthologs
Gly-Xaa carboxypeptidase (K01293): budding yeast CPS1

## History
EC 3.4.17.4 created 1961 as EC 3.4.2.3, transferred 1972 to EC 3.4.12.8, transferred 1978 to EC 3.4.17.4 (EC 3.4.17.9 created 1981, incorporated 1992)

## References
Felix F and Brouillet N. [Purification and properties of 2 peptidases from baker's yeast] Biochim Biophys Acta 122:127-44 (1966) PMID:4961236
Wolf DH and Ehmann C. Carboxypetidase S from yeast: regulation of its activity during vegetative growth and differentiation. FEBS Lett 91:59-62 (1978) PMID:352726
